A KEGG module

Reaction steps:
Step 1: N-Acylsphingosine => Glucosylceramide. UDP-glucose + N-Acylsphingosine <=> UDP + Glucosylceramide (R01497, EC 2.4.1.80); catalysed by ceramide glucosyltransferase (UGCG, K00720). Genes: human UGCG.
Step 2: Glucosylceramide => Lactosylceramide. Glucosylceramide + UDP-alpha-D-galactose <=> Lactosylceramide + UDP (R03354, EC 2.4.1.274); catalysed by beta-1,4-galactosyltransferase 6 (B4GALT6, K07553), beta-1,4-galactosyltransferase 5 (B4GALT5, K09905). Genes: human B4GALT6, B4GALT5.

Required orthologs, block by block:
Step 1: ceramide glucosyltransferase (UGCG, K00720)
Step 2: beta-1,4-galactosyltransferase 6 (B4GALT6, K07553) or beta-1,4-galactosyltransferase 5 (B4GALT5, K09905)

Logical definition:
K00720 (K07553,K09905)

Organisms with the complete set:
  540 genomes: Animals 518, Other 22
  Including Homo sapiens (human), Mus musculus (house mouse)

The module described above: Lactosylceramide biosynthesis
KEGG module M00066
Class: Pathway modules > Lipid metabolism > Lipid metabolism

Pathways:
  Sphingolipid metabolism (map00600)
  Metabolic pathways (map01100)

References:
  Yamaji T and Hanada K. Establishment of HeLa cell mutants deficient in sphingolipid-related genes using TALENs. PLoS One 9:e88124 (2014) doi:10.1371/journal.pone.0088124
